Curated chemical-gene interactions, Comparative Toxicogenomics Database
Organism: Rattus norvegicus

The compound results in increased activity of protein:
- Cnr1 (PMID 20522703)

The compound results in decreased activity of protein:
- Cnr2 (PMID 20522703)

Interactions in context:
- iodopravadoline inhibits the reaction [[the compound co-treated with CNR2 protein] results in increased phosphorylation of MAPK1 protein] (PMID 20522703)
- iodopravadoline inhibits the reaction [[the compound co-treated with CNR2 protein] results in increased phosphorylation of MAPK3 protein] (PMID 20522703)
- [the compound co-treated with CNR2 protein] results in increased phosphorylation of MAPK1 protein (PMID 20522703)
- [the compound co-treated with CNR2 protein] results in increased phosphorylation of MAPK3 protein (PMID 20522703)
- the compound inhibits the reaction [3-(2-hydroxy-4-(1,1-dimethylheptyl)phenyl)-4-(3-hydroxypropyl)cyclohexanol binds to CNR2 protein] (PMID 20522703)
- Pertussis Toxin inhibits the reaction [[the compound co-treated with CNR2 protein] results in increased phosphorylation of MAPK1 protein] (PMID 20522703)
- Pertussis Toxin inhibits the reaction [[the compound co-treated with CNR2 protein] results in increased phosphorylation of MAPK3 protein] (PMID 20522703)

Effects on cell and tissue processes:
- the compound results in decreased behavioral response to chemical pain, in Foot (PMID 20522703)

Compound: N'-((3Z)-1-(1-hexyl)-2-oxo-1,2-dihydro-3H-indol-3-ylidene)benzohydrazide (MeSH C550670)
